Relations of Homo sapiens TNKS in HumanCyc, through Pathway Commons
The pairs below are inferred automatically from reactions and complexes. Any citations are for those, not for the pair itself.

TNKS catalyses a step that precedes the step catalysed by NAMPT [PMID 8289818, 16783377, 16884355, 19759537, 21478859, 21799911 and 3 more]; NNMT [PMID 8182091, 8575745, 16884355, 17641676, 19759537, 21478859 and 5 more].
TNKS controls production of nicotinamide [PMID 25547115].